Pathway: glycerophospholipid metabolism
Organism: Fusobacterium nucleatum subsp. nucleatum (strain ATCC 25586 / DSM 15643 / BCRC 10681 / CIP 101130 / JCM 8532 / KCTC 2640 / LMG 13131 / VPI 4355)

Class: Membrane lipid metabolism

Member: Glycerol-3-phosphate dehydrogenase [NAD(P)+], gene gpsA (FN0906), UniProt Q8RF18, EC 1.1.1.94
  dihydroxyacetone phosphate + NADH + H(+) => sn-glycerol 3-phosphate + NAD(+) [RHEA:11092]
  dihydroxyacetone phosphate + NADPH + H(+) => sn-glycerol 3-phosphate + NADP(+) [RHEA:11096]
  Location: Cytoplasm
  Evidence for the pathway: by sequence model
